A KEGG ortholog group

Diseases:
* Hereditary spastic paraplegia (H00266)
* Combined oxidative phosphorylation deficiency (H00891)

Functional classification:
* KEGG Orthology (KO) > Brite Hierarchies > Protein families: genetic information processing > Mitochondrial biogenesis
* Mitochondrial biogenesis > Mitochondrial DNA transcription, translation, and replication factors > Mitochondrial transcription and translation factors > Other mitochondrial DNA transcription and translation factors

Name of this ortholog: peptide chain release factor
KEGG ortholog K23498
Symbol: COXPD7

Genes in model organisms:
* Homo sapiens (human): MTRFR
* Mus musculus (house mouse): Mtrfr
* Drosophila melanogaster (fruit fly): CG30100
* Saccharomyces cerevisiae (budding yeast): RSO55
* Rattus norvegicus (rat): Mtrfr
* Danio rerio (zebrafish): mtrfr
* Schizosaccharomyces pombe (fission yeast): pth3

Cross-references:
* GO: 0003747

References:
* Antonicka H et al. Mutations in C12orf65 in patients with encephalomyopathy and a mitochondrial translation defect. Am J Hum Genet 87:115-22 (2010) doi:10.1016/j.ajhg.2010.06.004
